Organism: Escherichia coli K-12 MG1655
Source: EcoCyc 27.1

Reactions in order:
1. ATP + β-D-fructofuranose 1-phosphate => H+ + ADP + fructose 1,6-bisphosphate (EC 2.7.1.56)
   enzyme: 1-phosphofructokinase, encoded by fruK (b2168); cofactors: Mg2+; activated by potassium chloride; inhibited by fructose 1,6-bisphosphate (noncompetitive), ADP (competitive), phenylmethanesulfonyl fluoride (irreversible), fructose 1,6-bisphosphate; Km ATP 120 µM, β-D-fructofuranose 1-phosphate 250 µM, β-D-fructofuranose 1-phosphate 360 µM, ATP 350 µM; evidence: experimental, PMID 4579702, 10833389. Note: In the presence of 50 mM KCl, the Km for fructose-1-phosphate decreases to 125 µM, and the Km for ATP increases to 600 µM. Half-maximal activation of the enzyme is obtained with 4 mM KCl. The Km of the enzyme for fructose-6-phosphate is 3.5 mM [PMID 10833389].

Genes (1): fruK

This is the pathway fructose degradation

Identifier: PWY0-1314
Pathway class: Sugar Degradation
Linked pathways: fructose 1,6-bisphosphate -> glycolysis I (from glucose 6-phosphate); β-D-fructofuranose 1-phosphate -> D-fructofuranose [out] + PTS Enzyme I-Nτ-phospho-L-histidine [in] => D-fructofuranose 1-phosphate [in] + PTS enzyme I [in]
Evidence: experimental

Summary:
Fructose can serve as the sole source of carbon for E. coli. It is taken up via the fructose-specific PTS enzyme II, entering the cell in the form of fructose-1-phosphate. 1-phosphofructokinase subsequently phosphorylates the C-6 carbon to form fructose-1,6-bisphosphate, which can enter glycolysis I (from glucose 6-phosphate).

Review: [PMID 11361065]
